Organism: Homo sapiens
Type: enzyme
EC: 1.21.99.3, 1.21.99.4
Location: Endoplasmic reticulum membrane; Single-pass membrane protein
General function: Involved in thyroxine 5'-deiodinase activity
Specific function: Responsible for the deiodination of T4 (3,5,3',5'-tetraiodothyronine) into T3 (3,5,3'-triiodothyronine) and of T3 into T2 (3,3'-diiodothyronine). Plays a role in providing a source of plasma T3 by deiodination of T4 in peripheral tissues such as liver and kidney.
Domains: T4_deiodinase (PF00837)

## Associated metabolites
Thyroxine; Liothyronine; Selenium; Selenocysteine; Thyroxine sulfate; Iodide; I(-); Hydrogen Ion

## Gene Ontology
Biological process: cellular nitrogen compound metabolic process; hormone biosynthetic process; thyroid hormone generation
Cellular component: integral to membrane; endoplasmic reticulum membrane; plasma membrane
Function: thyroxine 5'-deiodinase activity; oxidoreductase activity; catalytic activity
Molecular function: selenium binding; thyroxine 5'-deiodinase activity
Process: oxidation reduction; metabolic process

## References
PMID 15489334, PMID 16710414, PMID 1400883, PMID 7651427

Protein: Type I iodothyronine deiodinase (gene DIO1, UniProt P49895, HMDBP01061, locus 1p33-p32); also called 5DI, DIOI, Type 1 DI, Type-I 5'-deiodinase